# Abl2 (ABL proto-oncogene 2, non-receptor tyrosine kinase)

Organism: Rattus norvegicus
Source: Phospho.ELM

Substrates and sites (1):
- Q9JIA3: Y161 PSHPRDASDTYLTQSQDHTPD; PMID 16286457
